phosphatidylethanolamine didodecanoyl (cpd15528) in ModelSEED biochemistry

formula C29H58NO8P, charge 0, mass 579.0

Synonyms: phosphatidylethanolamine (didodecanoyl, n-C12:0)

BiGG pe120

Formed in:
- ATP + ddca + 2-Acyl-sn-glycero-3-phosphoethanolamine dodecanoyl <=> PPi + AMP + phosphatidylethanolamine didodecanoyl (rxn07946, EC 2.3.1.40)
- H2O [inside] + ATP [inside] + phosphatidylethanolamine didodecanoyl [inside] => ADP [inside] + Phosphate [inside] + H+ [inside] + phosphatidylethanolamine didodecanoyl [outside] (rxn09073)
- 2 H+ + phosphatidylserine didodecanoyl <=> CO2 + phosphatidylethanolamine didodecanoyl (rxn09197, EC 4.1.1.65)
Consumed in:
- H2O + phosphatidylethanolamine didodecanoyl <=> H+ + ddca + 2-Acyl-sn-glycero-3-phosphoethanolamine dodecanoyl (rxn09130, EC 3.1.1.32)
- H2O + phosphatidylethanolamine didodecanoyl <=> H+ + ddca + 1-Acyl-sn-glycero-3-phosphoethanolamine dodecanoyl (rxn09151, EC 3.1.1.4)